Adams-Oliver syndrome
KEGG disease H01413
Category: Congenital malformation

Adams-Oliver syndrome (AOS) is a rare condition defined by the combination of aplasia cutis congenita (ACC), characterized by scalp and skull lesions, and transverse limb abnormalities. Mutations in ARHGAP31 (AOS1), RBPJ (AOS3) and NOTCH1 (AOS5) cause autosomal dominant AOS. Mutations in DOCK6 (AOS2) and EOGT (AOS4) result in autosomal recessive AOS.

Genes
  (AOS1) ARHGAP31 (Rho GTPase activating protein 31)
  (AOS2) DOCK6 (dedicator of cytokinesis 6)
  (AOS3) RBPJ (recombination signal binding protein for immunoglobulin kappa J region)
  (AOS4) EOGT (EGF domain specific O-linked N-acetylglucosamine transferase)
  (AOS5) NOTCH1 (notch receptor 1)
  (AOS6) DLL4 (delta like canonical Notch ligand 4)

Pathways
  Notch signaling pathway (hsa04330)

Networks
  NOTCH signaling (nt06511)

Classification
  Human diseases in ICD-11 classification > 20 Developmental anomalies > Multiple developmental anomalies or syndromes > LD2F  Syndromes with multiple structural anomalies, without predominant body system involvement
  Pathway-based classification of diseases > Signal transduction > nt06511  NOTCH signaling

Cross-references
  ICD-11: LD2F.1Y
  MeSH: C538225
  OMIM: 100300 614219 614814 615297 616028 616589

References
  Silva G et al. Adams-Oliver syndrome and portal hypertension: fortuitous association or common mechanism? Am J Med Genet A 158A:648-51 (2012) doi:10.1002/ajmg.a.34435
  Southgate L et al. Gain-of-function mutations of ARHGAP31, a Cdc42/Rac1 GTPase regulator, cause syndromic cutis aplasia and limb anomalies. Am J Hum Genet 88:574-85 (2011) PMID:21565291 [ARHGAP31]
  Shaheen R et al. Recessive mutations in DOCK6, encoding the guanidine nucleotide exchange factor DOCK6, lead to abnormal actin cytoskeleton organization and Adams-Oliver syndrome. Am J Hum Genet 89:328-33 (2011) PMID:21820096 [DOCK6]
  Hassed SJ et al. RBPJ mutations identified in two families affected by Adams-Oliver syndrome. Am J Hum Genet 91:391-5 (2012) PMID:22883147 [RBPJ]
  Shaheen R et al. Mutations in EOGT confirm the genetic heterogeneity of autosomal-recessive Adams-Oliver syndrome. Am J Hum Genet 92:598-604 (2013) PMID:23522784 [EOGT]
  Stittrich AB et al. Mutations in NOTCH1 cause Adams-Oliver syndrome. Am J Hum Genet 95:275-84 (2014) PMID:25132448 [NOTCH1]
  Meester JA et al. Heterozygous Loss-of-Function Mutations in DLL4 Cause Adams-Oliver Syndrome. Am J Hum Genet 97:475-82 (2015) PMID:26299364 [DLL4]
